Organism: Pseudomonas aeruginosa (strain ATCC 15692 / DSM 22644 / CIP 104116 / JCM 14847 / LMG 12228 / 1C / PRS 101 / PAO1)

Sub-pathway: L-valine from pyruvate
Step 2 of 4: Ketol-acid reductoisomerase (NADP(+)), gene ilvC (PA4694), UniProt Q9HVA2, EC 1.1.1.86
  (2R)-2,3-dihydroxy-3-methylbutanoate + NADP(+) = (2S)-2-acetolactate + NADPH + H(+) [RHEA:22068]
  (2R,3R)-2,3-dihydroxy-3-methylpentanoate + NADP(+) = (S)-2-ethyl-2-hydroxy-3-oxobutanoate + NADPH + H(+) [RHEA:13493]
  Cofactors: Mg(2+)
  Function: Involved in the biosynthesis of branched-chain amino acids (BCAA). Catalyzes an alkyl-migration followed by a ketol-acid reduction of (S)-2-acetolactate (S2AL) to yield (R)-2,3-dihydroxy-isovalerate. In the isomerase reaction, S2AL is rearranged via a Mg-dependent methyl migration to produce 3-hydroxy-3-methyl-2-ketobutyrate (HMKB). In the reductase reaction, this 2-ketoacid undergoes a metal-dependent reduction by NADPH to yield (R)-2,3-dihydroxy-isovalerate.
  Evidence for the pathway: by sequence model
Step 3 of 4: Dihydroxy-acid dehydratase, gene ilvD (PA0353), UniProt Q9I6E0, EC 4.2.1.9
  (2R)-2,3-dihydroxy-3-methylbutanoate => 3-methyl-2-oxobutanoate + H2O [RHEA:24809]
  (2R,3R)-2,3-dihydroxy-3-methylpentanoate => (S)-3-methyl-2-oxopentanoate + H2O [RHEA:27694]
  Cofactors: [2Fe-2S] cluster, Mg(2+)
  Function: Functions in the biosynthesis of branched-chain amino acids. Catalyzes the dehydration of (2R,3R)-2,3-dihydroxy-3-methylpentanoate (2,3-dihydroxy-3-methylvalerate) into 2-oxo-3-methylpentanoate (2-oxo-3-methylvalerate) and of (2R)-2,3-dihydroxy-3-methylbutanoate (2,3-dihydroxyisovalerate) into 2-oxo-3-methylbutanoate (2-oxoisovalerate), the penultimate precursor to L-isoleucine and L-valine, respectively.
  Evidence for the pathway: by sequence model
Step 4 of 4: Branched-chain-amino-acid aminotransferase, gene ilvE (PA5013), UniProt O86428, EC 2.6.1.42
  L-leucine + 2-oxoglutarate = 4-methyl-2-oxopentanoate + L-glutamate [RHEA:18321]
  L-isoleucine + 2-oxoglutarate = (S)-3-methyl-2-oxopentanoate + L-glutamate [RHEA:24801]
  L-valine + 2-oxoglutarate = 3-methyl-2-oxobutanoate + L-glutamate [RHEA:24813]
  Cofactors: pyridoxal 5'-phosphate

Pathway: L-valine biosynthesis (amino-acid biosynthesis) in Pseudomonas aeruginosa (strain ATCC 15692 / DSM 22644 / CIP 104116 / JCM 14847 / LMG 12228 / 1C / PRS 101 / PAO1).
